PCDHGA4 (Homo sapiens): relations recorded in Comparative Toxicogenomics Database
Pathway Commons computed the links between genes from records about chemicals. Many just mean that two genes share a chemical or a treatment in the cited papers.

PCDHGA4 is affected by 2,2',5,5'-tetrachlorobiphenyl [PMID 36804509]; Arsenic [PMID 25304211]; CGP 52608 [PMID 28238834]; N(alpha)-methyl-L-tryptophan [PMID 31054353]; S-(1,2-dichlorovinyl)-L-cysteine [PMID 35811015]; aflatoxin B1 [PMID 27153756]; amosite asbestos [PMID 29626692]; benzo[a]pyrene [PMID 27901495]; crocidolite asbestos [PMID 29626692]; doxorubicin [PMID 29803840]; lipopolysaccharide [PMID 35811015]; nickel atom [PMID 25583101]; valproic acid [PMID 29154799].
PCDHGA4 is in a complex with RORA.